Regulon: ModE regulon
Species: Bradyrhizobium sp. BTAi1
Database: RegPrecise 3
Biological process: Molybdenum homeostasis
Effector: Molybdate
Regulator family: ModE
Regulator locus tag: BBta_1642
Regulog: ModE - Rhizobiales
Regulator type: Transcription factor
Regulation mode: repressor (activator)
Size: 3 genes in 1 operons
Method: comparative genomics reconstruction; positions are relative to the first gene's start codon

Regulated operons:
- modA-modB-modC. Site: GATATATACGAATGGATATAGC at -111 (score 5.7). Genes: modA (BBta_2080): Molybdate ABC transporter, substrate-binding protein; modB (BBta_2079): Molybdate ABC transporter, permease protein; modC (BBta_2078): Molybdate ABC transporter, ATP-binding protein.
